Reaction: p-Hydroxybenzyl alcohol + 2 Oxidized azurin <=> 4-Hydroxybenzaldehyde + 2 Reduced azurin + 2 H+
KEGG reaction R12134

Equation:
p-Hydroxybenzyl alcohol + 2 Oxidized azurin <=> 4-Hydroxybenzaldehyde + 2 Reduced azurin + 2 H+

Compounds:
- H+ (C00080, H)
- 4-Hydroxybenzaldehyde (C00633, C7H6O2)
- Oxidized azurin (C05357)
- Reduced azurin (C05358)
- p-Hydroxybenzyl alcohol (C17467, C7H8O2)

Substrate-product pairs:
- 4-Hydroxybenzaldehyde / p-Hydroxybenzyl alcohol (RC00116)

Enzymes:
- 1.17.99.2 ethylbenzene hydroxylase (EC 1.17.9.1)

Comment:
- the second step of two-step reaction (see R02675, R12133+R12134)
